Vmn1r213 (MGI:MGI:2159664)
GO-CAM causal activity model. Organism: Mus musculus.

Annotated activities:
- Vmn1r213 acts causally upstream of or within response to pheromone [sequence similarity: PMID 11802169]
- Vmn1r213 has pheromone binding [sequence similarity: PMID 11802169]
- Vmn1r213 has pheromone receptor activity [sequence similarity: PMID 11802169]
Other statements:
- Vmn1r213 (located in plasma membrane) [sequence similarity: PMID 11802169]